MNXR161111: Phospholipid: diacylglycerol acyltransferase (20:5(5Z,8Z,11Z,14Z,17Z)/20:5(5Z,8Z,11Z,14Z,17Z)/22:6(4Z,7Z,10Z,13Z,16Z,19Z))

Reaction: 1,2-Diacyl-sn-glycerol(20:5(5Z,8Z,11Z,14Z,17Z)/20:5(5Z,8Z,11Z,14Z,17Z)) (MNXM1091561) + Phosphatidylethanolamine(18:1(9Z)/22:6(4Z,7Z,10Z,13Z,16Z,19Z)) (MNXM1093884) = Triacylglycerol (20:5(5Z,8Z,11Z,14Z,17Z)/20:5(5Z,8Z,11Z,14Z,17Z)/22:6(4Z,7Z,10Z,13Z,16Z,19Z)) (MNXM1094233) + 1-Oleoylglycerophosphoethanolamine (Delta 9) (MNXM9584)
Not balanced or not checked.
Compounds:
- 1,2-Diacyl-sn-glycerol(20:5(5Z,8Z,11Z,14Z,17Z)/20:5(5Z,8Z,11Z,14Z,17Z)) (MNXM1091561; biggM:12dgr205n3)
- Phosphatidylethanolamine(18:1(9Z)/22:6(4Z,7Z,10Z,13Z,16Z,19Z)) (MNXM1093884; biggM:pe1819Z226n3)
- Triacylglycerol (20:5(5Z,8Z,11Z,14Z,17Z)/20:5(5Z,8Z,11Z,14Z,17Z)/22:6(4Z,7Z,10Z,13Z,16Z,19Z)) (MNXM1094233; biggM:tag205n3205n3226n3)
- 1-Oleoylglycerophosphoethanolamine (Delta 9) (MNXM9584; biggM:peole_hs), C23H46NO7P, charge 0, SMILES CCCCCCCC/C=C/CCCCCCCC(=O)OCC(O)COP(=O)(O)OCCN

The same reaction in each source database:
- BiGG PLDAGAT_EPA_EPA_DHA_PE_13_c (Phospholipid: diacylglycerol acyltransferase (20:5(5Z,8Z,11Z,14Z,17Z)/20:5(5Z,8Z,11Z,14Z,17Z)/22:6(4Z,7Z,10Z,13Z,16Z,19Z))): 1-Acyl-sn-glycero-3-phosphoethanolamine (n-C18:1) + Triacylglycerol (20:5(5Z,8Z,11Z,14Z,17Z)/20:5(5Z,8Z,11Z,14Z,17Z)/22:6(4Z,7Z,10Z,13Z,16Z,19Z)) = 1,2-Diacyl-sn-glycerol(20:5(5Z,8Z,11Z,14Z,17Z)/20:5(5Z,8Z,11Z,14Z,17Z)) + Phosphatidylethanolamine(18:1(9Z)/22:6(4Z,7Z,10Z,13Z,16Z,19Z))
